MNXR106405: ATP:2'-deoxy-5-hydroxymethylcytidine-5'-diphosphate phosphotransferase

Reaction: 4 H(+) + ATP + 5-hydroxymethyl-dCDP = ADP + 2'-deoxy-5-hydroxymethyl-CTP
Mass and charge balanced.
Compounds:
- H(+) (MNXM1; mnx:PROTON), H, charge 1, SMILES [H+]
- ATP (MNXM3; chebi:30616), C10H12N5O13P3, charge -4, SMILES NC1=NC=NC2=C1N=CN2[C@@H]1O[C@H](COP(=O)([O-])OP(=O)([O-])OP(=O)([O-])[O-])[C@@H](O)[C@H]1O
- 5-hydroxymethyl-dCDP (MNXM56896; chebi:145464), C10H14N3O11P2, charge -3, SMILES NC1=NC(=O)N([C@H]2C[C@H](O)[C@@H](COP(=O)([O-])OP(=O)([O-])[O-])O2)C=C1CO
- ADP (MNXM40333; chebi:456216), C10H12N5O10P2, charge -3, SMILES NC1=NC=NC2=C1N=CN2[C@@H]1O[C@H](COP(=O)([O-])OP(=O)([O-])[O-])[C@@H](O)[C@H]1O
- 2'-deoxy-5-hydroxymethyl-CTP (MNXM92861; chebi:836), C10H18N3O14P3, charge 0, SMILES NC1=NC(=O)N([C@H]2C[C@H](O)[C@@H](COP(=O)(O)OP(=O)(O)OP(=O)(O)O)O2)C=C1CO
EC numbers: 2.7.4.6 (nucleoside-diphosphate kinase)

The same reaction in each source database:
- KEGG R00139 (ATP:2'-deoxy-5-hydroxymethylcytidine-5'-diphosphate phosphotransferase): 2'-Deoxy-5-hydroxymethylcytidine-5'-diphosphate + ATP <=> 2'-Deoxy-5-hydroxymethylcytidine-5'-triphosphate + ADP
- ModelSEED rxn00107 (ATP:2'-deoxy-5-hydroxymethylcytidine-5'-diphosphate phosphotransferase; R00139): ATP + 2'-Deoxy-5-hydroxymethylcytidine-5'-diphosphate = ADP + 2'-Deoxy-5-hydroxymethylcytidine-5'-triphosphate
